Organism: Bos taurus
Type: enzyme
General function: Carbohydrate transport and metabolism
Specific function: Forms a water-specific channel that provides the plasma membranes of red cells and kidney proximal tubules with high permeability to water, thereby permitting water to move in the direction of an osmotic gradient.

## Associated metabolites
Water

Protein: Aquaporin-1 (gene AQP1, UniProt P47865, BMDBP02172)